MNXR185763: reaction in the MetaNetX namespace

Reaction: (3E)-2-(2-carboxylatoethyl)-3-methyl-6-oxocyclohex-1-ene-1-carboxyl-CoA + H2O = 6-methyl-3,7-dioxodecanedioyl-CoA
Mass and charge balanced.
EC numbers: 4.1.99

The same reaction in each source database:
- MetaCyc RXN-19799: (3R)-2-(2-carboxyethyl)-3-methyl-6-oxocyclohex-1-ene-1-carboxyl-CoA + H2O => 9-carboxy-6-methyl-3,7-dioxononanoyl-CoA
- Rhea 66364: (3E)-2-(2-carboxylatoethyl)-3-methyl-6-oxocyclohex-1-ene-1-carboxyl-CoA + H2O = 6-methyl-3,7-dioxodecanedioyl-CoA
- ModelSEED rxn44501: H2O + (3R)-2-(2-carboxyethyl)-3-methyl-6-oxocyclohex-1-ene-1-carboxyl-CoA = 9-carboxy-6-methyl-3,7-dioxononanoyl-CoA
